TUBBP5 (tubulin, beta pseudogene 5)
Signalling relations curated in SPIKE. Organism: Homo sapiens.

- Member of: Tubulin beta (family)